Relations between molecules in a Homo sapiens pathway from INOH.
Pathway Commons derived these pairs by rule from the database's reactions. Any PMIDs belong to those reactions, and may not test the pair. Where INOH names a whole class, such as kinases, every member is listed, tested or not.

- Each of L-Arginino-succinic acid, Fumaric acid, L-arginine is consumed under control of ASL.
- L-Arginino-succinic acid is used to produce Fumaric acid, L-arginine.
- Each of Fumaric acid, L-arginine is used to produce L-Arginino-succinic acid.
- ASL controls production of Fumaric acid, L-Arginino-succinic acid, L-arginine.
- Fumaric acid reacts with L-arginine.

Genes (1): ASL
Small molecules (3): Fumaric acid; L-Arginino-succinic acid; L-arginine

Pathway: L-Arginino-succinic acid = L-Arginine + Fumaric acid ( Citrate cycle )